Nqo2, NAD(P)H dehydrogenase, quinone 2 (Macaca mulatta)
=======================================================

Lipid-related gene in the LIPID MAPS Proteome Database (LMP013065). Gene ID 291084. UniProt Q6AY80.

Alternate names: ribosyldihydronicotinamide dehydrogenase [quinone]; QR2; quinone reductase 2; NRH:quinone oxidoreductase 2; NRH dehydrogenase [quinone] 2; ribosyldihydronicotinamide dehydrogenase;
Map Location: 17p12
EC Number: 1.10.99.2
Summary: mouse homolog catalyzes the reduction of quinones and quinone derivatives; may protect against development of myelogenous hyperplasia , may contribute to menadione mediated hepatic toxicity [RGD, Feb 2006]